Organism: Homo sapiens
Type: enzyme
Location: Cell membrane; Multi-pass membrane protein
General function: Involved in receptor activity
Specific function: Riboflavin transporter. Riboflavin transport is Na(+)-independent but moderately pH-sensitive. Activity is strongly inhibited by riboflavin analogs, such as lumiflavin. Weakly inhibited by flavin adenine dinucleotide (FAD). In case of infection by retroviruses, acts as a cell receptor to retroviral envelopes similar to the porcine endogenous retrovirus (PERV-A).
Domains: DUF1011 (PF06237)

Associated metabolites
Riboflavin

Gene Ontology
Cellular component: integral to plasma membrane
Molecular function: riboflavin transporter activity

References
PMID 14702039, PMID 15489334, PMID 16625196, PMID 12740431, PMID 18632736, PMID 20463145

Protein: Solute carrier family 52, riboflavin transporter, member 1 (gene SLC52A1, UniProt Q9NWF4, HMDBP02616, locus 17p13.2); also called PERV-A receptor 2, Porcine endogenous retrovirus A receptor 2, Protein GPR172B, hRFT1, Riboflavin transporter 1